cobalt sulfate
Homo sapiens, Comparative Toxicogenomics Database, MeSH C026305

Cobalt sulfate results in increased expression of mRNA:
- ALDOA, ANKRD37, CA9, EGLN1, ENO1, ENO2, GAPDH, HILPDA, HK2, LDHA, MIF, NPPB, PDK1, PGK1, TFRC (PMID 19502547)
- CCL4, CXCL1, CXCL8, HMOX1, IL1B, IL7R, PMAIP1, TNFAIP3, TNFAIP6 (PMID 20713136)
- FOS, MT2A (PMID 10362023)

Cobalt sulfate results in decreased expression of mRNA:
- AK1, EGLN2, HIF3A, PPP2R1B, VEGFA (PMID 19502547)

Cobalt sulfate results in increased secretion of protein:
- CCL4 (PMID 16314067)

Cobalt sulfate results in increased activity of protein:
- HIF1A (PMID 19502547)

Cobalt sulfate results in increased expression of protein:
- VEGFA (PMID 19502547)

Effects on cell and tissue processes:
- [cobalt sulfate results in increased abundance of Cobalt] which results in decreased cellular metabolic process, in A549 Cells (PMID 34468815)
- [cobalt sulfate results in increased abundance of Cobalt] which results in decreased cellular metabolic process, in Lung, Epithelial Cells, Cell Line (PMID 34468815)
- [cobalt sulfate results in increased abundance of Cobalt] which affects reactive oxygen species metabolic process, in A549 Cells (PMID 34468815)
- [cobalt sulfate results in increased abundance of Cobalt] which affects reactive oxygen species metabolic process, in Lung, Epithelial Cells, Cell Line (PMID 34468815)
- [[cobalt sulfate results in increased abundance of Cobalt] which affects reactive oxygen species metabolic process] which results in increased abundance of Reactive Oxygen Species, in A549 Cells (PMID 34468815)
- [[cobalt sulfate results in increased abundance of Cobalt] which affects reactive oxygen species metabolic process] which results in increased abundance of Reactive Oxygen Species, in Lung, Epithelial Cells, Cell Line (PMID 34468815)
